Ortholog: itaconate hydroxylase
KEGG ortholog K22005
Symbol: CYP3

## Reactions catalysed
  Itaconate <=> 2-Hydroxyparaconate (R11750)

## Pathways
  C5-Branched dibasic acid metabolism (map00660)
  Metabolic pathways (map01100)

## Functional classification
  KEGG Orthology (KO) > Brite Hierarchies > Protein families: metabolism > Cytochrome P450
  Cytochrome P450 > Cytochrome P450, fungi type > CYP504 family

## Cross-references
  COG: COG2124

## References
  Geiser E et al. Ustilago maydis produces itaconic acid via the unusual intermediate trans-aconitate. Microb Biotechnol 9:116-26 (2016) PMID:26639528 [CYP504]
  Geiser E et al. Genetic and biochemical insights into the itaconate pathway of Ustilago maydis enable enhanced production. Metab Eng 38:427-435 (2016) doi:10.1016/j.ymben.2016.10.006
